Novel perspectives on the therapeutic role of cryptotanshinone in the management of stem cell behaviors for high-incidence diseases
Novel perspectives on the therapeutic role of cryptotanshinone in the management of stem cell behaviors for high-incidence diseases. Xiaomeng Guo, et al. Front Pharmacol. 2022;13:971444. PMC9420941, F4

Representative scheme illustrating CTS’s inhibitory role in the apoptosis of NPCs by regulating the NRF2 signaling pathway for the treatment of parkinson’s disease.

Possible Homo sapiens genes, matched automatically to the figure's text: KEAP1, GPX1, NQO1
Possible Mus musculus genes, matched automatically to the figure's text: Keap1, 106821731, Gpx1, Nqo1
